A KEGG ortholog group

Pathways
- O-Antigen repeat unit biosynthesis (map00542)

Functional classification
- KEGG Orthology (KO) > Brite Hierarchies > Protein families: metabolism > Lipopolysaccharide biosynthesis proteins
- Lipopolysaccharide biosynthesis proteins > O-antigen repeat unit

The ortholog described above: O104-antigen biosynthesis alpha-2,3-NeuNAc transferase
KEGG ortholog K23249
Symbol: wbwA

Cross-references
- CAZy: GT100

References
- Wang L et al. Sequence of the E. coli O104 antigen gene cluster and identification of O104 specific genes. Gene 270:231-6 (2001) doi:10.1016/S0378-1119(01)00471-1
- Czuchry D et al. Identification and Biochemical Characterization of the Novel alpha2,3-Sialyltransferase WbwA from Pathogenic Escherichia coli Serotype O104. J Bacteriol 197:3760-8 (2015) doi:10.1128/JB.00521-15
